# FnrN/FixK/AadR regulon

Organism: Brucella melitensis 16M
Source: RegPrecise 3
Regulator type: Transcription factor
Regulation mode: repressor (activator)
Size: 13 genes in 6 operons
Method: comparative genomics reconstruction; positions are relative to the first gene's start codon

Regulated operons:
- fnrN. Site: CATTAGATCAGAATCAAAAG at 19 (score 4.2). Genes: fnrN (BMEI1294): Nitrogen fixation and oxygen response transcriptional regulator FnrN, Crp family.
- ccoN-ccoO-ccoP-ccoG-ccoH-ccoI. Site: TGTTTGATTTAGATCAATGA at -108 (score 5.5). Genes: ccoN (BMEI1564): Cytochrome c oxidase subunit CcoN (EC 1.9.3.1); ccoO (BMEI1565): Cytochrome c oxidase subunit CcoO (EC 1.9.3.1); ccoP (BMEI1566): Cytochrome c oxidase subunit CcoP (EC 1.9.3.1); ccoG (BMEI1567): Type cbb3 cytochrome oxidase biogenesis protein CcoG, involved in Cu oxidation; ccoH (BMEI1568): Type cbb3 cytochrome oxidase biogenesis protein CcoH; ccoI (BMEI1569): Type cbb3 cytochrome oxidase biogenesis protein CcoI; Copper-translocating P-type ATPase (EC 3.6.3.4).
- ompW. Site: TCTTTGATTTGGATCAATGG at -108 (score 5.5). Genes: ompW (BMEI0454): Outer membrane protein W precursor.
- adhA. Site: GCATTGCGTCTAATCAAGGA at -145 (score 4.2). Genes: adhA (BMEI1746): Alcohol dehydrogenase (EC 1.1.1.1), zinc containing.
- adhA. Site: CTCTTGACGGAAATCAACGC at -85 (score 4.6). Genes: adhA (BMEI0925): Alcohol dehydrogenase (EC 1.1.1.1), zinc containing.
- nirK-nirV-nnrR. Sites: CCTTTGTCTTAACGCAAACA at -188 (score 3.7); ATATTGATTGCGGTCAAGGA at -95 (score 4.6). Genes: nirK (BMEII0988): Copper-containing nitrite reductase (EC 1.7.2.1); nirV (BMEII0987): Nitrite reductase accessory protein NirV; nnrR (BMEII0986): Nitric oxide stress response transcriptional regulator NnrR, Crp family.

Biological process: Oxidative stress response; Nitrogen fixation
Effector: Oxygen
Regulator family: CRP
Regulator locus tag: BMEI1294
Regulog: FnrN/FixK/AadR - Rhizobiales
